# GSK3A
Organism: Homo sapiens
Modification: phosphorylation
Protein name: Glycogen synthase kinase-3 alpha

Substrates and sites (the sources may list a subunit or partner of the modifying enzyme):
1. ACLY: Thr447 [KEA; PMID 10653665, 2176822]; Ser451 [KEA; PMID 10653665, 2176822]
2. AKT1: Thr312 [PhosphoSite, SIGNOR; PMID 23142783]
3. ARHGAP31: Thr789 [SIGNOR; PMID 17158447]
4. BCL2L1: Ser62 [PhosphoSite, phosphoELM]
5. BCL3: Ser402 [PhosphoSite, SIGNOR; PMID 15469820]; Ser406 [PhosphoSite, SIGNOR; PMID 15469820]
6. CAMKK2: Ser129 [SIGNOR; PMID 22778263]; Ser133 [SIGNOR; PMID 22778263]; Ser137 [SIGNOR; PMID 22778263]
7. CCND1: Thr286 [KEA; PMID 10766840, 10910956, 16103118, 9832503]
8. CCNE1: Thr380 [KEA; PMID 14536078, 8861947]; Thr395 [HPRD, KEA, PhosphoNetworks, PhosphoSite, phosphoELM; PMID 14536078, 8861947]
9. CD274: Ser279 [PhosphoSite, SIGNOR, Sparser; PMID 33879767]; Ser283 [PhosphoSite, Sparser; PMID 33879767]
10. CDKN1A: Thr57 [PhosphoSite]
11. CEBPA: Thr226 [KEA; PMID 10567568]; Thr230 [KEA; PMID 10567568]; Ser234 [KEA; PMID 10567568]
12. CREB1: Ser129 [KEA; PMID 12162494]
13. CREM: Ser28 [KEA; PMID 8404858]; Ser53 [KEA; PMID 8404858]; Ser67 [KEA; PMID 8404858]; Ser83 [HPRD, KEA, phosphoELM; PMID 8404858]
14. CTNNB1: Ser33 [HPRD, KEA, PhosphoSite, phosphoELM; PMID 11818547, 12000790, 12051714, 12114015]; Ser37 [HPRD, KEA, PhosphoSite, phosphoELM; PMID 11818547, 12000790, 12051714, 12114015]; Thr41 [HPRD, KEA, PhosphoSite, phosphoELM; PMID 11818547, 12000790, 12051714, 12114015]
15. DES: Ser28 [PhosphoSite]; Ser32 [PhosphoSite]
16. DPYSL2: Ser518 [PhosphoSite]
17. EIF2B5: Ser535 [KEA; PMID 12133000]; Ser540 [HPRD, KEA, PhosphoSite, SIGNOR; PMID 11500362, 9468292]; Ser544 [HPRD, KEA, PhosphoSite, phosphoELM; PMID 11500362, 15302935, 18088087, 18452278, 18669648, 18691976, 18707149, 19007248, 19413330, 19651622, 19664994, 20068231, 20166139, 16097034, 17081983]
18. FCAR: Ser284 [SIGNOR; PMID 30766540]
19. FOXO1: Ser325 [KEA; PMID 11980723]
20. GATA6: Ser37 [SIGNOR; PMID 27273097]
21. GPSM3: Ser35 [PhosphoSite, SIGNOR; PMID 22843681]
22. GRB14: Ser358 [PhosphoSite, SIGNOR; PMID 28130417]; Ser362 [PhosphoSite, SIGNOR; PMID 28130417]; Ser366 [PhosphoSite, SIGNOR; PMID 28130417]; Ser419 [PhosphoSite]; Ser423 [PhosphoSite]
23. GSK3A: Ser278 [HPRD, KEA, PhosphoSite; PMID 17192257]; Tyr279 [HPRD, KEA, PhosphoSite, RLIMS-P, SIGNOR, Sparser, phosphoELM; PMID 15592455, 17389395, 18088087, 18452278, 18767875, 19413330, 19415658, 19664994, 17192257, 18701488, 23192081, 29515000]
24. GYS1: Ser641 [SIGNOR; PMID 14593110]
25. HSF1: Ser303 [HPRD, KEA, PhosphoSite, phosphoELM; PMID 12665592, 18212344, 18669648, 19413330, 19651622, 19664994, 20068231, 20166139, 15302935, 17081983]
26. IL17RA: Thr780 [PhosphoSite, SIGNOR; PMID 26871944]
27. IRF3: Ser123 [PhosphoSite]; Ser173 [PhosphoSite]; Thr180 [PhosphoSite]
28. JUN: Thr239 [HPRD, KEA, PhosphoNetworks, PhosphoSite, SIGNOR, phosphoELM; PMID 1846781, 1956339, 92065884]; Ser243 [HPRD, KEA, PhosphoSite, REACH, SIGNOR, phosphoELM; PMID 1516134, 1651323, 1846781, 91332050, 24214991]; Ser249 [SIGNOR; PMID 1846781]
29. LRP6: Ser1490 [PhosphoSite, SIGNOR; PMID 35487243]; Ser1544 [PhosphoSite]; Thr1572 [PhosphoSite]; Ser1607 [PhosphoSite]
30. MAFA: Ser49 [PhosphoSite, SIGNOR; PMID 18042454]; Thr53 [PhosphoSite, SIGNOR; PMID 18042454]; Thr57 [PhosphoSite, SIGNOR; PMID 18042454]; Ser61 [PhosphoSite, SIGNOR; PMID 18042454]
31. MAPT: Thr231 [PhosphoSite]; Ser235 [HPRD, KEA, PhosphoSite; PMID 7706316, 7931292]; Ser262 [PhosphoSite]; Ser266 [KEA; PMID 7706316, 7931292]; Ser324 [KEA; PMID 7706316, 7931292]; Ser396 [PhosphoSite, REACH, Sparser; PMID 33339170]; Ser404 [PhosphoSite]; Thr566 [HPRD, PhosphoSite, phosphoELM]; Ser579 [REACH, SIGNOR, Sparser; PMID 17045592, 18627032, 9771888]; Ser597 [HPRD, PhosphoSite, phosphoELM]; Ser641 [HPRD, KEA, SIGNOR; PMID 7706316, 7931292]; Ser659 [HPRD, PhosphoSite]; Ser673 [HPRD; PMID 7706316, 7931292]; Ser731 [HPRD, PhosphoSite, phosphoELM]; Ser739 [HPRD, PhosphoSite, phosphoELM]
32. MCL1: Ser159 [HPRD, KEA, PhosphoSite, SIGNOR, phosphoELM; PMID 16543145]; Thr163 [HPRD, KEA, PhosphoSite, phosphoELM; PMID 16543145, 15241487]
33. MITF: Ser298 [PhosphoSite]; Ser399 [HPRD, PhosphoSite, phosphoELM]; Ser405 [SIGNOR; PMID 10587587]
34. MYC: Thr58 [KEA, PhosphoNetworks, PhosphoSite, REACH, SIGNOR, phosphoELM; PMID 11018017, 14563837, 15150404, 17081983, 16023596, 29382851]
35. MYLK: Ser16 [KEA; PMID 11964068]
36. NBR1: Thr586 [PhosphoSite, SIGNOR; PMID 24879152]
37. NCOA3: Ser505 [PhosphoSite, REACH; PMID 17574025]; Ser509 [PhosphoSite, SIGNOR; PMID 17574025]
38. NDRG1: Ser342 [PhosphoSite, phosphoELM]; Ser352 [HPRD, PhosphoSite, phosphoELM]; Ser362 [PhosphoSite]
39. NIFK: Ser230 [HPRD, KEA, PhosphoSite, phosphoELM; PMID 16244663]; Thr234 [HPRD, KEA, PhosphoNetworks, PhosphoSite, SIGNOR, phosphoELM; PMID 11342549, 16244663, 16565220, 17081983]
40. OSBP2: Ser762 [PhosphoSite]; Ser763 [PhosphoSite]; Ser766 [PhosphoSite]; Ser768 [PhosphoSite]
41. PKD2: Ser76 [PhosphoSite, SIGNOR; PMID 16551655]
42. PPARA: Ser280 [PhosphoSite, REACH, SIGNOR, Sparser; PMID 30745182]
43. PRKAA1: Thr490 [PhosphoSite]
44. PRKAR2A: Ser48 [KEA; PMID 6293815]
45. RCAN1: Ser28 [KEA; PMID 12063245]; Ser108 [KEA; PMID 12063245]; Ser163 [KEA; PMID 12063245]
46. RELA: Thr254 [SIGNOR; PMID 22761446]
47. RICTOR: Thr1695 [PhosphoSite, SIGNOR; PMID 25897075]
48. SFPQ: Thr687 [SIGNOR; PMID 20932480]
49. STAT2: Ser381 [PhosphoSite, SIGNOR; PMID 31843895]; Thr385 [PhosphoSite, SIGNOR; PMID 31843895]; Ser393 [PhosphoSite, SIGNOR; PMID 31843895]
50. STAT3: Thr714 [PhosphoSite]; Ser727 [PhosphoSite]
51. STMN3: Ser60 [PhosphoSite, SIGNOR; PMID 22577147]
52. TP53: Ser33 [KEA; PMID 11483158, 11709713, 12064478, 16552184, 9372954]
53. UNG: Thr60 [PhosphoSite, SIGNOR; PMID 27875297]; Ser64 [PhosphoSite, SIGNOR; PMID 27875297]